Experimental procedure and the mechanism by which the ASC-secretome promotes liver regeneration
The adipose-derived mesenchymal stem cell secretome promotes hepatic regeneration in miniature pigs after liver ischaemia-reperfusion combined with partial resection. Zhihui Jiao, et al. Stem Cell Res Ther. 2021;12:218. PMC8008619, Fig. 5

The experimental procedure and the mechanism by which the ASC-secretome promotes liver regeneration. The model of liver ischaemia-reperfusion combined with partial hepatectomy was established by laparoscopy. The ASC-secretome of miniature pigs was prepared and injected into the liver parenchyma immediately after the operation. The ASC-secretome exerted obvious anti-inflammatory and liver regenerative effects. The mechanism may be as shown in Fig. 5. After partial hepatectomy, the STAT3 signalling pathway was activated to promote the proliferation of hepatocytes. Furthermore, a SOCS3 negative feedback loop was activated to terminate the STAT3 signalling cascade. The ASC-secretome acted on SOCS3 to reduce its expression and interrupted the negative feedback regulation of the STAT3 signalling pathway, accelerating the process of liver regeneration. Cytokines in the ASC-secretome regulate inflammation and promote liver regeneration.

Possible Homo sapiens genes, matched automatically to the figure's text: JAK1, JAK2, JAK3, TYK2, SOCS3, STAT3
